YNR048W (SGD:S000005331)
GO-CAM causal activity model. Organism: Saccharomyces cerevisiae S288C.

Annotated activities:
- YNR048W has no recorded molecular function [GO_REF:0000015]
- YNR048W acts in phospholipid translocation [PMID 12842877]
Other statements:
- YNR048W (located in endoplasmic reticulum) [PMID 26928762]
- YNR048W (located in trans-Golgi network) [PMID 17093059]